Bacillus subtilis 168: enzymatic reactions outside pathways, EC 5.1

Source: BsubCyc

Reactions:
- L-alanyl-D-glutamate <=> L-alanyl-L-glutamate (EC 5.1.1; RXN0-5228)
   enzyme: L-Ala-D/L-Glu epimerase, encoded by ykfB (BSU12980)
- an L-amino acid <=> a D-amino acid (EC 5.1.1.10; AMINO-ACID-RACEMASE-RXN)
   enzyme: amino acid racemase, encoded by racX (BSU34430)
